# XRCC1 DNA repair complex
Organism: Homo sapiens
Complex Portal accession: CPX-793

DNA repair scaffold that supports base excision repair, single strand break repair, and other repair pathways. sensing of single strand breaks relies primarily on poly(ADP-ribose)polymerase 1 (PARP1)-dependent auto PARylation. The ADP-ribose of PAR polymers mediate recruitment of XRCC1 via binding at its BRCT I domain. DNA end processing; Poly(ADP-ribosylation) results in the recruitment of the XRCC1 complex which converts different types of damaged termini to 3'-hydroxyl and 5'-phosphate termini. POLB removes 5'-deoxyribose phosphate termini during break excision repair, PNKP removes 3'-phosphate and 5'-hydroxyl termini. APTX removes 5'-AMP during abortive DNA ligation events, and TDP1 can remove a variety of covalent adducts from DNA through hydrolysis of a 3'-phosphodiester bond, giving rise to DNA with a free 3' phosphate. Gap filling. POLB replaces the single missing nucleotide at the SSBs during short-patch repair. The remaining nick is ligated by the LIG3. APLF supports non-homologous end joining and requires binding to XRCC1 for transport into the nucleus.

Properties: CK2 (CPX-914/CPX-2428/CPX-2437) phosphorylates XRCC1 at as many as eleven consensus sites in the linker region between the BRCT I and BRCT II domains of the protein driving recruitment of single-stranded break repair proteins, PNKP and APTX.

Gene Ontology: regulation of DNA repair (GO:0006282); DNA ligase III-XRCC1 complex (GO:0070421); DNA-directed DNA polymerase activity (GO:0003887); DNA ligase (ATP) activity (GO:0003910); polydeoxyribonucleotide 5'-hydroxyl-kinase activity (GO:0046404); polynucleotide 3'-phosphatase activity (GO:0046403); DNA 5'-adenosine monophosphate hydrolase activity (GO:0033699); 3'-tyrosyl-DNA phosphodiesterase activity (GO:0017005); site of DNA damage (GO:0090734); nucleus (GO:0005634); poly-ADP-D-ribose binding (GO:0072572)

Components:
- POLB (DNA polymerase beta, UniProt P06746)
- XRCC1 (DNA repair protein XRCC1, UniProt P18887)
- LIG3 (DNA ligase 3, UniProt P49916)
- APTX (Aprataxin, UniProt Q7Z2E3)
- APLF (Aprataxin and PNK-like factor, UniProt Q8IW19)
- PNKP (Bifunctional polynucleotide phosphatase/kinase, UniProt Q96T60)
- TDP1 (Tyrosyl-DNA phosphodiesterase 1, UniProt Q9NUW8)

EC: 6.5.1.1, 2.7.7.7, 3.6.1.71, 3.6.1.72, 3.1.4, 3.1.3.32, 2.7.1.78
Rhea reactions: RHEA:22508, RHEA:52128, RHEA:52132, RHEA:52140, RHEA:14113, RHEA:15669
Reactome: R-HSA-110338
PDB structures: 2W3O
hu.MAP: huMAP3_08193.1, huMAP3_01586.1, huMAP3_07457.1, huMAP3_00669.1, huMAP3_02384.1
Evidence: biological system reconstruction evidence based on inference from background scientific knowledge used in manual assertion (ECO:0005547)
References: PMID 34339737, PMID 33087283, PMID 21652643